Organism: Mus musculus
Source: PhosphoSitePlus regulatory sites

Modified sites with a known effect (4):
- K56 acetylation: ELGKASAkAQHLPAP | domain Acetyltransf_16 | function: enzymatic activity, induced | PMID 23275437
- K146 acetylation: LFQHMLQkERVEPHQ | domain Acetyltransf_16 | function: enzymatic activity, induced | PMID 23275437
- K210 acetylation: KRAEGDIkPYSSSDR | function: enzymatic activity, induced | PMID 23275437
- K221 acetylation: SSDREFLkVAVEPPW | function: enzymatic activity, induced | PMID 23275437

Protein: Atat1 (alpha tubulin acetyltransferase 1)
Protein type: ACETYLTRANSFERASE; Acetyltransferase; EC 2.3.1.108
UniProt: Q8K341-2
